Phosphate-regulating neutral endopeptidase (gene PHEX, UniProt P78562, HMDBP01807); also called HYP, Metalloendopeptidase homolog PEX, Vitamin D-resistant hypophosphatemic rickets protein, X-linked hypophosphatemia protein

Organism: Homo sapiens
EC: 3.4.24.-
Location: Membrane; Single-pass type II membrane protein (Potential)
General function: Involved in metalloendopeptidase activity
Specific function: Probably involved in bone and dentin mineralization and renal phosphate reabsorption
Domains: Peptidase_M13 (PF01431), Peptidase_M13_N (PF05649)

Associated metabolites
Sodium

Gene Ontology
Function: peptidase activity; peptidase activity, acting on l-amino acid peptides; metallopeptidase activity; endopeptidase activity; metalloendopeptidase activity; catalytic activity; hydrolase activity
Process: proteolysis; protein metabolic process; metabolic process; macromolecule metabolic process

References
PMID 15489334, PMID 15772651, PMID 9199930, PMID 9077527, PMID 9199999, PMID 9070861, PMID 9106524, PMID 7550339, PMID 9097956, PMID 9768646, PMID 9768674, PMID 10439971, PMID 10737991, PMID 11004247